Regulator: DRGX (dorsal root ganglia homeobox)
Species: Homo sapiens
Database: CollecTRI2
Regulator class: DNA-binding transcription factor
Content: signed links from curated resources and from text mining of abstracts (ExTRI2); counts in brackets are statements of an increase or a decrease

Activated targets (2):
- CASZ1 (castor zinc finger 1): ExTRI2; PMID 26913565
- RGMB (repulsive guidance molecule BMP co-receptor b): ExTRI2, GEREDB; PMID 14985445
